Reaction: H2O + p-Nitrophenyl beta-D-thioglucoside 6-phosphate <-> D-Glucose 6-phosphate + p-Nitrothiophenolate (SABIO-RK)
MetaNetX Reaction: MNXR132992

Thermotoga maritima: 6-phospho-beta-glucosidase (EC 3.2.1.86), bglT (Q9X108). Source: NAD+ and metal-ion dependent hydrolysis by family 4 glycosidases: structural insight into specificity for phospho-beta-D-glucosides (PMID 15670594).
  - p-Nitrophenyl beta-D-thioglucoside 6-phosphate + H2O => p-Nitrothiophenolate + D-Glucose 6-phosphate; rate law Michaelis-Menten; recombinant; pH 7.5, 50 °C; kcat 1.6 s^-1, concentration(unknown compound) 0.00287 mg/ml, Km(p-Nitrophenyl beta-D-thioglucoside 6-phosphate) 0.000206 M